Gene list: KEGG_CITRATE_CYCLE_(TCA_CYCLE)
Species: Arabidopsis thaliana
Database: PlantGSEA
Description: Citrate cycle (TCA cycle)

The citrate cycle (TCA cycle, Krebs cycle) is an important aerobic pathway for the final steps of the oxidation of carbohydrates and fatty acids. The cycle starts with acetyl-CoA, the activated form of acetate, derived from glycolysis and pyruvate oxidation for carbohydrates and from beta oxidation of fatty acids. The two-carbon acetyl group in acetyl-CoA is transferred to the four-carbon compound of oxaloacetate to form the six-carbon compound of citrate. In a series of reactions two carbons in citrate are oxidized to CO2 and the reaction pathway supplies NADH for use in the oxidative phosphorylation and other metabolic processes. The pathway also supplies important precursor metabolites including 2-oxoglutarate. At the end of the cycle the remaining four-carbon part is transformed back to oxaloacetate. According to the genome sequence data, many organisms seem to lack genes for the full cycle [MD:M00009], but contain genes for specific segments [MD:M00010 M00011].
Authors: Liming Lai and Xijin Ge
Collection: KEGG

Genes (61):
ACLA-1, ACLA-2, ACLA-3, ACLB-1, ACLB-2, ACO1, ACO2, ACO3, AT1G54220, AT2G20420, AT2G34590, AT3G13930, AT3G55410, AT4G16155, AT4G26910, AT5G08300, AT5G14590, AT5G23250, AT5G55070, AT5G58330, AT5G65750, ATCS, c-NAD-MDH1, c-NAD-MDH2, c-NAD-MDH3,
cICDH, CSY1, CSY2, CSY3, CSY5, E1 ALPHA, EMB3003, FUM1, FUM2, IAR4, ICDH, IDH-III, IDH-IV, IDH-V, IDH-VI, IDH1, IDH2, LPD1, LTA3, MAB1, MDH, mMDH1, mMDH2, mtLPD1, mtLPD2,
PCK1, PCK2, PDH-E1 ALPHA, PDH-E1 BETA, PMDH1, PMDH2, SDH1-1, SDH1-2, SDH2-1, SDH2-2, SDH2-3
